A KEGG ortholog group

Functional classification
  KEGG Orthology (KO) > Brite Hierarchies > Protein families: signaling and cellular processes > Transporters
  Transporters > Other transporters > Pores ion channels

The ortholog described above: granulysin
KEGG ortholog K28659
Symbol: GNLY, NKG5

Genes in model organisms
  Homo sapiens (human): GNLY

Cross-references
  TC: 1.C.35.3

References
  Dotiwala F et al. Killer lymphocytes use granulysin, perforin and granzymes to kill intracellular parasites. Nat Med 22:210-6 (2016) PMID:26752517
  Yabe T et al. A cDNA clone expressed in natural killer and T cells that likely encodes a secreted protein. J Exp Med 172:1159-63 (1990) PMID:2212946
